PSMF1: pathway-derived functional interactions
Reactome functional interaction network. Organism: Homo sapiens.

PSMF1 is functionally linked, without direction, to [same complex, shared input] PSMA1, PSMA2, PSMA3, PSMA4, PSMA5, PSMA6, PSMA7, PSMB1, PSMB2, PSMB3, PSMB4, PSMB5, PSMB6, PSMB7.